BioModels BIOMD0000000642: Mufudza2012 - Estrogen effect on the dynamics of breast cancer

Organism: Homo sapiens
Publication: PMID 23365616
Annotated as: GO:0043627, DOID:+0060075

Mufudza2012 - Estrogen effect on the dynamics of breast cancer
This deterministic model shows the dynamics of breast cancer with immune response. The effects of estrogen are incorporated to study its effects as a risk factor for the disease.
This model is described in the article:
Assessing the effects of estrogen on the dynamics of breast cancer.
Mufudza C, Sorofa W, Chiyaka ET.
Comput Math Methods Med 2012; 2012: 473572
Abstract:
Worldwide, breast cancer has become the second most common cancer in women. The disease has currently been named the most deadly cancer in women but little is known on what causes the disease. We present the effects of estrogen as a risk factor on the dynamics of breast cancer. We develop a deterministic mathematical model showing general dynamics of breast cancer with immune response. This is a four-population model that includes tumor cells, host cells, immune cells, and estrogen. The effects of estrogen are then incorporated in the model. The results show that the presence of extra estrogen increases the risk of developing breast cancer.

Compartments: breast (size 1) BTO:0000149

Species
- normal cells: symbol H; initial 1; fixed; GO:0005623
- Tumour cells: symbol T; initial 1e-05; fixed; CL:0001063
- Immune cells: symbol I; initial 1.37931; fixed; GO:0006955; GO:0005623. These are immune cells involved in immune response.
- estrogen: symbol E; initial 0.5; fixed; CHEBI:16469. 17-beta-estradiol

Rules and equations
- d(H)/dt = H * (alpha1 - beta1 * H - delta1 * T) - sigma1 * H * E
- d(T)/dt = T * (alpha3 - beta2 * T) - gamma2 * I * T + sigma2 * H * E
- d(I)/dt = s + rho * I * T / (omega + T) - gamma3 * I * T - mu * I - sigma3 * I * E / (v + E)

Parameters
alpha1 = 0.7; alpha2 = 0.98; beta1 = 0.3; beta2 = 0.4; delta1 = 1; gamma2 = 0.9; s = 0.4; rho = 0.2; omega = 0.3; mu = 0.29; alpha3 = 1; gamma3 = 0.085
sigma1 = 1.2; sigma2 = 0.94; sigma3 = 0.3; v = 0.4; theta = 0.8; pi = 0